KDM3A: innate immunity interactions
Curated in InnateDB. Organism: Homo sapiens.

- EGR1 interacts with KDM3A (physical association; KDM3A dna). chromatin immunoprecipitation assay, monocyte, peripheral blood, PMID 19374776